Phosphoinositide-3-kinase, phosphatase and tensin homolog, p38 mitogen-activated protein kinase and RAS pathways modulated by caffeine
Caffeine and its main targets of colorectal cancer. Wen-Qi Cui, et al. World J Gastrointest Oncol. 2020 Feb 15;12(2):149-172. PMC7031145, F7

Phosphoinositide-3-kinase, phosphatase and tensin homolog, p38 mitogen-activated protein kinase and RAS pathways modulated by caffeine. Three signaling pathways can be initiated by epidermal growth factor receptor: p38 mitogen-activated protein kinase (MAPK), RAS/RAF/MEK/ERK and PI3K/AKT/ mTOR pathways. p38 MAPK can be phosphorylated following the activation of MAPK kinase kinases and MAPK kinases. Caffeine can inhibit the activation of p38 MAPK though modulating the Ca2+ concentration and reactive oxygen species generation. Additionally, caffeine can exert a dual function on ERK, the downstream factor of the RAS/RAF/MEK pathway. At a high concentration, caffeine activates the ERK pathway. At a moderate concentration, caffeine shows an inhibitory effect on the ERK pathway. PI3K can convert phosphatidylinositol-4-phosphate (PIP) 2 to PIP3, and PTEN can reverse this conversion. Caffeine can activate PTEN and inhibit PI3K, in which case PIP3 can be reduced and PIP2 can be increased. Then, PIP3 can activate AKT, through which p53 and Bcl-2 can be activated, and the mTOR pathway can be inhibited. Caffeine can inhibit the phosphorylation of AKT by suppressing its residues Thr308 and Ser473. Moreover, caffeine can directly inhibit mTOR pathways. EGFR: Epidermal growth factor receptor; ERK: Extracellular-signal regulated kinases; mTOR: Mammalian target of rapamycin; MAPK: Mitogen-activated protein kinase; MAPKK: MAPK kinases; MAPKKKs: MAPK kinase kinases; ROS: Reactive oxygen species; PI3K: Phosphoinositide-3-kinase; PIP: Phosphatidylinositol-4-phosphate; PTEN: Phosphatase and tensin homolog.

Possible Homo sapiens genes, matched automatically to the figure's text: EGFR, PTEN, MTOR
